Glycan: (GlcNAc)4
KEGG glycan G00323

Properties:
* Mass: 830.8
* Composition: (GlcNAc)4
